Peptidoglycan biosynthesis in Nitrobacter winogradskyi (strain ATCC 25391 / DSM 10237 / CIP 104748 / NCIMB 11846 / Nb-255)

Class: Cell wall biogenesis

Member: Phospho-N-acetylmuramoyl-pentapeptide-transferase, gene mraY (Nwi_1048), UniProt Q3STT1, EC 2.7.8.13
  UDP-N-acetyl-alpha-D-muramoyl-L-alanyl-gamma-D-glutamyl-meso-2,6-diaminopimeloyl-D-alanyl-D-alanine + di-trans,octa-cis-undecaprenyl phosphate = di-trans,octa-cis-undecaprenyl diphospho-N-acetyl-alpha-D-muramoyl-L-alanyl-D-glutamyl-meso-2,6-diaminopimeloyl-D-alanyl-D-alanine + UMP [RHEA:28386]
  Cofactors: Mg(2+)
  Location: Cell inner membrane; Multi-pass membrane protein
  Function: Catalyzes the initial step of the lipid cycle reactions in the biosynthesis of the cell wall peptidoglycan: transfers peptidoglycan precursor phospho-MurNAc-pentapeptide from UDP-MurNAc-pentapeptide onto the lipid carrier undecaprenyl phosphate, yielding undecaprenyl-pyrophosphoryl-MurNAc-pentapeptide, known as lipid I.
  Evidence for the pathway: by sequence model
Member: Biosynthetic peptidoglycan transglycosylase, gene mtgA (Nwi_0496), UniProt Q3SVC8, EC 2.4.99.28
  [GlcNAc-(1->4)-Mur2Ac(oyl-L-Ala-gamma-D-Glu-L-Lys-D-Ala-D-Ala)](n)-di-trans,octa-cis-undecaprenyl diphosphate + beta-D-GlcNAc-(1->4)-Mur2Ac(oyl-L-Ala-gamma-D-Glu-L-Lys-D-Ala-D-Ala)-di-trans,octa-cis-undecaprenyl diphosphate = [GlcNAc-(1->4)-Mur2Ac(oyl-L-Ala-gamma-D-Glu-L-Lys-D-Ala-D-Ala)](n+1)-di-trans,octa-cis-undecaprenyl diphosphate + di-trans,octa-cis-undecaprenyl diphosphate + H(+) [RHEA:23708]
  Location: Cell inner membrane; Single-pass membrane protein
  Function: Peptidoglycan polymerase that catalyzes glycan chain elongation from lipid-linked precursors.
  Evidence for the pathway: by sequence model
Member: UDP-N-acetylglucosamine 1-carboxyvinyltransferase, gene murA (Nwi_0246), UniProt Q3SW27, EC 2.5.1.7
  phosphoenolpyruvate + UDP-N-acetyl-alpha-D-glucosamine = UDP-N-acetyl-3-O-(1-carboxyvinyl)-alpha-D-glucosamine + phosphate [RHEA:18681]
  Location: Cytoplasm
  Evidence for the pathway: by sequence model
Member: UDP-N-acetylenolpyruvoylglucosamine reductase, gene murB (Nwi_1054), UniProt Q3STS5, EC 1.3.1.98
  UDP-N-acetyl-alpha-D-muramate + NADP(+) = UDP-N-acetyl-3-O-(1-carboxyvinyl)-alpha-D-glucosamine + NADPH + H(+) [RHEA:12248]
  Cofactors: FAD
  Location: Cytoplasm
  Evidence for the pathway: by sequence model
Member: UDP-N-acetylmuramate--L-alanine ligase, gene murC (Nwi_1052), UniProt Q3STS7, EC 6.3.2.8
  UDP-N-acetyl-alpha-D-muramate + L-alanine + ATP = UDP-N-acetyl-alpha-D-muramoyl-L-alanine + ADP + phosphate + H(+) [RHEA:23372]
  Location: Cytoplasm
  Function: Cell wall formation.
  Evidence for the pathway: by sequence model
Member: UDP-N-acetylmuramoylalanine--D-glutamate ligase, gene murD (Nwi_1049), UniProt Q3STT0, EC 6.3.2.9
  UDP-N-acetyl-alpha-D-muramoyl-L-alanine + D-glutamate + ATP = UDP-N-acetyl-alpha-D-muramoyl-L-alanyl-D-glutamate + ADP + phosphate + H(+) [RHEA:16429]
  Location: Cytoplasm
  Evidence for the pathway: by sequence model
Member: UDP-N-acetylglucosamine--N-acetylmuramyl-(pentapeptide) pyrophosphoryl-undecaprenol N-acetylglucosamine transferase, gene murG (Nwi_1051), UniProt Q3STS8, EC 2.4.1.227
  di-trans,octa-cis-undecaprenyl diphospho-N-acetyl-alpha-D-muramoyl-L-alanyl-D-glutamyl-meso-2,6-diaminopimeloyl-D-alanyl-D-alanine + UDP-N-acetyl-alpha-D-glucosamine = di-trans,octa-cis-undecaprenyl diphospho-[N-acetyl-alpha-D-glucosaminyl-(1->4)]-N-acetyl-alpha-D-muramoyl-L-alanyl-D-glutamyl-meso-2,6-diaminopimeloyl-D-alanyl-D-alanine + UDP + H(+) [RHEA:31227]
  Location: Cell inner membrane; Peripheral membrane protein; Cytoplasmic side
  Function: Cell wall formation. Catalyzes the transfer of a GlcNAc subunit on undecaprenyl-pyrophosphoryl-MurNAc-pentapeptide (lipid intermediate I) to form undecaprenyl-pyrophosphoryl-MurNAc-(pentapeptide)GlcNAc (lipid intermediate II).
  Evidence for the pathway: by sequence model
